Putative association between ACE2 shedding after SARS-CoV-2 infection and the poor outcomes in elderly COVID-19 patients with pre-existing age-related cardiovascular, cardiometabolic and cardiorenal diseases
ACE2 imbalance as a key player for the poor outcomes in COVID-19 patients with age-related comorbidities – Role of gut microbiota dysbiosis. Sofia D. Viana, et al. Ageing Res Rev. 2020 Sep;62:101123-101123. PMC7365123, F1

Putative association between ACE2 shedding after SARS-CoV-2 infection and the poor outcomes in elderly COVID-19 patients with pre-existing age-related cardiovascular, cardiometabolic and cardiorenal diseases. An imbalanced Ang II/Ang 1-7 ratio, due to the loss of ACE2 protective function, favors Ang II-AT1R signaling and subsequent vasoconstrictive, pro-hypertensive, pro-oxidant, pro-inflammatory and pro-fibrotic events (RAS-dependent pathway, right). Furthermore, ACE2 shedding may also dictate a dysbiotic gut condition (RAS-independent pathway, left). Briefly, loss of ACE2 integrity, a chaperone of intestinal B0AT1 carrier, may negatively impact neutral amino acids transport with subsequent mTOR-dependent AMPs disrupted synthesis, altered local immunity and gut microbiota dysbiosis. Concurrently, increased Ang II levels may also impair GM composition and function. Altered gut barrier permeability may add an extra-level of complexity to this scenario, allowing the translocation of local microbiota components to the bloodstream, including resident SARS-CoV-2 viral particles. Whether these events foster SARS-CoV-2 fecal-oral transmission deserves further studies. Nevertheless, such deleterious cascades may aggravate the pre-existing gut dysbiosis, systemic inflammation and impaired immune response in cardiovascular, cardiometabolic and cardiorenal patients, rendering them less suited to manage COVID-19 infection.

Candidate Homo sapiens genes, from OCR of the figure and alias matching: ACE2, TMPRSS2, MTOR
Candidate Mus musculus genes, from OCR of the figure and alias matching: Ace2, ras, Loca1, Tmprss2, Mtor
